MNXR114207: reaction in the MetaNetX namespace

Reaction: tabtoxin (MNXM147320) = isotabtoxin (MNXM149088)
Mass and charge balanced.

The same reaction in each source database:
- KEGG R10895: Tabtoxin <=> Isotabtoxin
- MetaCyc RXN-19259: beta-tabtoxin => delta-tabtoxin
- ModelSEED rxn45348: beta-tabtoxin = N-[(2S,5S)-5-(aminomethyl)-5-hydroxy-6-oxopiperidine-2-carbonyl]-L-threonine
